Relations of Homo sapiens L-Fucose 1-phosphate in INOH, through Pathway Commons
Pathway Commons derived these pairs by rule from the database's reactions. Any PMIDs belong to those reactions, and may not test the pair. Where INOH names a whole class, such as kinases, every member is listed, tested or not.

L-Fucose 1-phosphate is produced from Diphosphate.